ADNP: innate immunity interactions
Curated in InnateDB. Organism: Homo sapiens.

EED interacts with ADNP (physical association). anti bait coimmunoprecipitation, epithelial cell, prostate gland, PMID 24457600; affinity chromatography technology, PMID 24457600
PLCG1 interacts with ADNP (physical association). peptide array, PMID 17474147
RNF2 interacts with ADNP (physical association). anti bait coimmunoprecipitation, epithelial cell, prostate gland, PMID 24457600; affinity chromatography technology, PMID 24457600
ZNF524 interacts with ADNP (physical association). anti tag coimmunoprecipitation, epithelial cell, embryonic kidney cell line, PMID 26186194
ZSCAN20 interacts with ADNP (physical association). anti tag coimmunoprecipitation, epithelial cell, embryonic kidney cell line, PMID 26186194